EC 1.14.14.112: ent-cassa-12,15-diene 11-hydroxylase (BRENDA)
Synonyms: CYP76M7, EC 1.14.13.145, ent-cassadiene C11alpha-hydroxylase
MetaCyc pathways: phytocassanes biosynthesis, shared reactions

Wang, Q.; Hillwig, M.; Okada, K.; Yamazaki, K.; Wu, Y.; Swaminathan, S.; Yamane, H.; Peters, R. Characterization of CYP76M5-8 indicates metabolic plasticity within a plant biosynthetic gene cluster (2012), J. Biol. Chem., 287, 6159-6168.
Organisms: Oryza sativa
Function: malfunction (RNAi-mediated double knockdown of CYP76M7 and -8 suppresses elicitor inducible phytocassane production, indicating a role for these monooxygenases in phytocassane biosynthesis); physiological function (the enzyme mediates an early step in biosynthesis of the derived phytocassane class of phytoalexins)
Names used: CYP76M7

Swaminathan, S.; Morrone, D.; Wang, Q.; Bruce Fulton, D.; Peters, R. CYP76M7 is an ent-cassadiene C11 alpha-hydroxylase defining a second multifunctional diterpenoid biosynthetic gene cluster in rice (2009), Plant Cell, 21, 3315-3325.
Organisms: Oryza sativa
Protein: Os02g0569900 (Q6YTE2)
Substrates and products: ent-cassa-12,15-diene + [reduced NADPH-hemoprotein reductase] + O2 -> 11-(S)-hydroxy-entcassa-12,15-diene + [oxidized NADPH-hemoprotein reductase] + H2O (specific substrate, C11alpha hydroxylation); only trace amounts of hydroxylation (less than 1% conversion) is observed for ent-pimaradiene, ent-sandaracopimaradiene, ent-kaurene, ent-isokaurene, synpimaradiene, syn-stemarene, or syn-stemodene
KM: 0.039 mM for ent-cassa-12,15-diene (in 0.1 M Tris-HCl, pH 7.2, 20% (v/v) glycerol, 0.5 mM EDTA, 1 mM dithiothreitol, temperature not specified in the publication)
Specific activity: 0.13 µmol/min/mg (using ent-cassa-12,15-diene as substrate in 0.1 M Tris-HCl, pH 7.2, 20% (v/v) glycerol, 0.5 mM EDTA, 1 mM dithiothreitol, temperature not specified in the publication)
Function: physiological function (the enzyme acts in the production of antifungal phytocassanes)
Cloning: expressed in Escherichia coli strain C41 and in Sf21 insect cells
Names used: CYP76M7; ent-cassadiene C11alpha-hydroxylase

Li, R.; Zhang, J.; Li, Z.; Peters, R.J.; Yang, B. Dissecting the labdane-related diterpenoid biosynthetic gene clusters in rice reveals directional cross-cluster phytotoxicity (2022), New Phytol., 233, 878-889.
Organisms: Oryza sativa Japonica Group
Protein: CYP76M7 (Q69X58)
Function: malfunction (the cyp76m7/8 double mutant exhibits significant reductions of both phytocassanes or momilactones, with no consistent effect on either oryzalexin S or oryzalexins A-F); physiological function (the enzyme is associated with the production of phytocassanes)
Names used: CYP76M7